Pathway: L-arginine biosynthesis
Organism: Pelotomaculum thermopropionicum (strain DSM 13744 / JCM 10971 / SI)

Class: Amino-acid biosynthesis

Regulator: Arginine repressor, gene argR (PTH_1200), UniProt A5D300
  Location: Cytoplasm
  Function: Regulates arginine biosynthesis genes.

Sub-pathway: N(2)-acetyl-L-ornithine from L-glutamate
Step 2 of 4: Acetylglutamate kinase, gene argB (PTH_0503), UniProt A5D506, EC 2.7.2.8
  N-acetyl-L-glutamate + ATP = N-acetyl-L-glutamyl 5-phosphate + ADP [RHEA:14629]
  Location: Cytoplasm
  Evidence for the pathway: by sequence model
Step 3 of 4: N-acetyl-gamma-glutamyl-phosphate reductase, gene argC (PTH_0501), UniProt A5D504, EC 1.2.1.38
  N-acetyl-L-glutamate 5-semialdehyde + phosphate + NADP(+) = N-acetyl-L-glutamyl 5-phosphate + NADPH + H(+) [RHEA:21588]
  Location: Cytoplasm
  Function: Catalyzes the NADPH-dependent reduction of N-acetyl-5-glutamyl phosphate to yield N-acetyl-L-glutamate 5-semialdehyde.
  Evidence for the pathway: by sequence model

Sub-pathway: carbamoyl phosphate from bicarbonate
Step 1 of 1: Carbamoyl phosphate synthase large chain, gene carB (PTH_0505), UniProt A5D508, EC 6.3.4.16, 6.3.5.5
  hydrogencarbonate + L-glutamine + 2 ATP + H2O = carbamoyl phosphate + L-glutamate + 2 ADP + phosphate + 2 H(+) [RHEA:18633]
  hydrogencarbonate + NH4(+) + 2 ATP = carbamoyl phosphate + 2 ADP + phosphate + 2 H(+) [RHEA:18029]
  Cofactors: Mg(2+), Mn(2+)
  Function: Large subunit of the glutamine-dependent carbamoyl phosphate synthetase (CPSase). CPSase catalyzes the formation of carbamoyl phosphate from the ammonia moiety of glutamine, carbonate, and phosphate donated by ATP, constituting the first step of 2 biosynthetic pathways, one leading to arginine and/or urea and the other to pyrimidine nucleotides. The large subunit (synthetase) binds the substrates ammonia (free or transferred from glutamine from the small subunit), hydrogencarbonate and ATP and carries out an ATP-coupled ligase reaction, activating hydrogencarbonate by forming carboxy phosphate which reacts with ammonia to form carbamoyl phosphate.
  Evidence for the pathway: by sequence model

Sub-pathway: L-arginine from L-ornithine and carbamoyl phosphate
Step 2 of 3: Argininosuccinate synthase, gene argG (PTH_0507), UniProt A5D510, EC 6.3.4.5
  L-citrulline + L-aspartate + ATP = 2-(N(omega)-L-arginino)succinate + AMP + diphosphate + H(+) [RHEA:10932]
  Location: Cytoplasm
  Evidence for the pathway: by sequence model
Step 3 of 3: Argininosuccinate lyase, gene argH (PTH_0517), UniProt A5D4Y2, EC 4.3.2.1
  2-(N(omega)-L-arginino)succinate = fumarate + L-arginine [RHEA:24020]
  Location: Cytoplasm
  Evidence for the pathway: by sequence model
